Organism: Homo sapiens
Source: UniProt tissue, tissue

Members (4):
FERMT1, MMP14, SLCO6A1, TBXT

Category: Lung tumors